Target family: SLC63 Sphingosine phosphate transporters
Class: transporter

Members:
- SPNS lysolipid transporter 1, lysophospholipid: SPNS1 (SPNS lysolipid transporter 1, lysophospholipid)
- SPNS lysolipid transporter 2, sphingosine-1-phosphate: SPNS2 (SPNS lysolipid transporter 2, sphingosine-1-phosphate)
- SPNS lysolipid transporter 3, sphingosine-1-phosphate (putative): SPNS3 (SPNS lysolipid transporter 3, sphingosine-1-phosphate (putative))